Alternative Th network
A method for the generation of standardized qualitative dynamical systems of regulatory networks. Luis Mendoza, et al. Theor Biol Med Model. 2006;3:13-13. PMC1440308, F4

Alternative Th network. T helper pathway published in [69], reinterpreted as a signaling network.

Candidate Homo sapiens genes, from OCR of the figure and alias matching: IL4, IL5, IL10, IL12B, IL12A
